ELMO1-DOCK1-RAC1 complex

Organism: Homo sapiens

Subunits
Dedicator of cytokinesis protein 1 (DOCK1, UniProt Q14185). Involved in cytoskeletal rearrangements required for phagocytosis of apoptotic cells and cell motility. Functions as a guanine nucleotide exchange factor (GEF), which activates Rac Rho small GTPases by exchanging bound GDP for free GTP. Its GEF activity may be enhanced by ELMO1
Engulfment and cell motility protein 1 (ELMO1, UniProt Q92556). Involved in cytoskeletal rearrangements required for phagocytosis of apoptotic cells and cell motility. Acts in assocation with DOCK1 and CRK. Was initially proposed to be required in complex with DOCK1 to activate Rac Rho small GTPases. May enhance the guanine nucleotide exchange factor (GEF) activity of DOCK1
Ras-related C3 botulinum toxin substrate 1 (RAC1, UniProt P63000). Isoform B has an accelerated GEF-independent GDP/GTP exchange and an impaired GTP hydrolysis, which is restored partially by GTPase-activating proteins. It is able to bind to the GTPase-binding domain of PAK but not full-length PAK in a GTP- dependent manner, suggesting that the insertion does not completely abolish effector interaction